Organism: Arabidopsis thaliana
Source: PlantGSEA

Genes (52):
GLDP2, RPS9, AT2G37220, DELTA-TIP, DRT112, AT4G33960, CA1, PRXQ, CNX1, AT4G16630, AT1G25390, SEX4, LHCB2.2, BCCP2, PRMT11, GME, TLP18.3, RPL9, rpl23, THIC, AT1G49740, AT5G65950, CaS, EMB3113, GPX1,
BIP1, AT3G54500, AT3G22440, UMAMIT8, PSBX, emb2726, AT4G29905, TIP2;2, AT5G28750, TUA4, EGY2, HCEF1, AT2G25260, HEMA1, CRB, AT1G67870, AT5G14970, CAD9, PDCB4, AUX1, ATPD, PHS2, AT1G80380, SKU5, BG_PPAP,
AT5G19940, AT1G61770

Downregulated genes for clones selected by SAM analysis-Nonhost/Untreated-8 hpi (TableS3 PubmedID:15546348)

Gene set: ZIMMERLI_SAM_NONHOST/UNTREATED-8HPI_DN
Arabidopsis does not support the growth and asexual reproduction of the barley pathogen, Blumeria graminis f. sp. hordei Bgh). A majority of germlings fail to penetrate the epidermal cell wall and papillae. To gain additional insight into this interaction, we determined whether the salicylic acid (SA) or jasmonate (JA)/ethylene (ET) defence pathways played a role in blocking barley powdery mildew infections. Only the eds1 mutant and NahG transgenics supported a modest increase in penetration success by the barley powdery mildew. We also compared the global gene expression patterns of Arabidopsis inoculated with the non-host barley powdery mildew to those inoculated with a virulent, host powdery mildew, Erysiphe cichoracearum. Genes repressed by inoculations with non-host and host powdery mildews relative to non-inoculated control plants accounted for two-thirds of the differentially expressed genes. A majority of these genes encoded components of photosynthesis and general metabolism. Consistent with this observation, Arabidopsis growth was inhibited following inoculation with Bgh, suggesting a shift in resource allocation from growth to defence. A number of defence-associated genes were induced during both interactions. These genes likely are components of basal defence responses, which do not effectively block host powdery mildew infections. In addition, genes encoding defensins, anti-microbial peptides whose expression is under the control of the JA/ET signalling pathway, were induced exclusively by non-host pathogens. Ectopic activation of JA/ET signalling protected Arabidopsis against two biotrophic host pathogens. Taken together, these Data suggest that biotrophic host pathogens must either suppress or fail to elicit the JA/ET signal transduction pathway.
Authors: Liming Lai and Xijin Ge
Collection: Literature
